Alanine
Gallus gallus, Comparative Toxicogenomics Database, MeSH D000409

Effects on cell and tissue processes:
- [[Sodium Selenite results in increased abundance of Selenium] which affects amino acid metabolic process] which results in increased abundance of Alanine, in Ovum (PMID 36435000)
